Hedysarum multijugum Maxim treats ulcerative colitis through the PI3K-AKT and TNF signaling pathway according to network pharmacology and molecular docking
Hedysarum multijugum Maxim treats ulcerative colitis through the PI3K-AKT and TNF signaling pathway according to network pharmacology and molecular docking. Zihao Zhang, et al. Ann Transl Med. 2022 Oct;10(20):1132. PMC9652569, F7

Compound-target-signaling pathway network. (A) Compound-target-signaling pathway network. Pink circle nodes represent active compounds of HMM, purple hexagon nodes represent hub genes and yellow diamond nodes represent signaling pathways. (B) The critical network comprising four active ingredients, five hub genes, and two signaling pathways. The core component of (a.), constructed after analysis. HMM, Hedysarum multijugum Maxim.

Automatic matches of the figure's words to Homo sapiens gene names (unchecked): JUN, RELA, TNF
Automatic matches of the figure's words to Mus musculus gene names (unchecked): Ng, Jun, Rela, Mapk14, Tnf
